One subsystem of Ankrah2021 - Genome scale metabolic model of Drosophila gut microbe Acetobacter fabarum (BioModels MODEL2002040002), a genome-scale metabolic model of Acetobacter fabarum: 1 reaction and 1 gene.

reaction | equation | compartment | EC | gene rule | PMID
D-alanine-D-alanine ligase (reversible) | 2 D-Alanine + ATP <=> ADP + D-Alanyl-D-alanine + H+ + Phosphate | cytoplasm | 6.3.2.4 | HK20_12350 | -

Subsystem: Cell Envelope Biosynthesis